Relations of Homo sapiens MOCS1 in HumanCyc, through Pathway Commons
Pathway Commons derived these pairs by rule from the database's reactions. Any PMIDs belong to those reactions, and may not test the pair.

MOCS1 catalyses a step that follows the step catalysed by ACOX2 [PMID 8387517]; AKR1D1; AOX1; BZW1; CHDH [PMID 23906661]; COX15 [PMID 12474143]; D2HGDH [PMID 15070399]; GTPBP3 [PMID 12011058, 12370316]; HAO1; L2HGDH; MAT1A [PMID 9175157, 10514445, 10644686, 11891227, 12163696, 15180982]; MAT2A [PMID 9175157, 10514445, 10644686, 11891227, 12163696, 15180982]; MAT2B [PMID 9175157, 10514445, 10644686, 11891227, 12163696, 15180982]; MTO1 [PMID 12011058, 12370316]; RETSAT.
MOCS1 catalyses a step that precedes the step catalysed by ACOX2 [PMID 8387517]; AKR1D1; AOX1; BZW1; CHDH [PMID 23906661]; COX15 [PMID 12474143]; D2HGDH [PMID 15070399]; GTPBP3 [PMID 12011058, 12370316]; HAO1; L2HGDH; MARS1 [PMID 11714285, 11891227, 15180982]; MARS2; MAT1A [PMID 8770875, 9175157, 9482646, 10514445, 10644686, 11891227 and 2 more]; MAT2A [PMID 9175157, 10514445, 10644686, 11891227, 12163696, 15180982]; MAT2B [PMID 9175157, 10514445, 10644686, 11891227, 12163696, 15180982]; MOCS2 [PMID 11891227, 12571226, 12732628, 15180982]; MTO1 [PMID 12011058, 12370316]; RETSAT.
MOCS1 controls consumption of (8S)-3',8-cyclo-7,8-dihydroguanosine 5'-triphosphate(4-); S-adenosyl-L-methionine zwitterion [PMID 11891227, 15180982]; hydrogen donor.
MOCS1 controls production of (8S)-3',8-cyclo-7,8-dihydroguanosine 5'-triphosphate(4-); 5'-deoxyadenosine [PMID 11891227, 15180982]; L-methionine zwitterion [PMID 11891227, 15180982]; acceptor; precursor Z(1-) [PMID 11891227, 15180982].